Slc35b3 (MGI:MGI:1913978)
GO-CAM causal activity model. Organism: Mus musculus.

Other statements:
- Slc35b3 (located in mitochondrion (part of brain)) [high throughput direct assay: PMID 14651853]
- Slc35b3 (located in mitochondrion (part of heart)) [high throughput direct assay: PMID 14651853]
- Slc35b3 (located in mitochondrion (part of liver)) [high throughput direct assay: PMID 14651853]
- Slc35b3 (located in mitochondrion (part of metanephros)) [high throughput direct assay: PMID 14651853]